mtl-2 (WB:WBGene00003474)
Organism: Caenorhabditis elegans
Type: Gene Ontology causal activity model

Annotated activities:
- mtl-2 acts in response to cadmium ion [expression pattern: PMID 8428932]
- mtl-2 acts in response to heat [expression pattern: PMID 8428932]